nicotine degradation I (pyridine pathway) (MetaCyc pathway)

20 reactions in ModelSEED biochemistry, ordered through shared intermediates.

1. H2O + Nicotine + Acceptor <=> (S)-6-Hydroxynicotine + Donor-H2
  nicotine dehydrogenase, rxn20276; EC 1.5.99.4
2. O2 + (S)-6-Hydroxynicotine <=> H2O2 + H+ + 6-hydroxy-N-methylmyosmine
  unnamed reaction, rxn47220
3. H2O + H+ + 6-hydroxy-N-methylmyosmine => 6-Hydroxypseudooxynicotine
  unnamed reaction, rxn43559
4. H2O + 6-Hydroxypseudooxynicotine + Acceptor <=> 2,6-Dihydroxypseudooxynicotine + Donor-H2
  R162-RXN.c, rxn20670; EC 1.5.99.-, 1.5.99.14
5. H2O + 2,6-Dihydroxypseudooxynicotine => H+ + 2,6-Dihydroxypyridine + 4-Methylaminobutyrate
  2,6-dihydroxypseudooxynicotinehydrolase, rxn07346; EC 3.7.1.-, 3.7.1.19; dG'0 -11.5 +/- 0.6 kcal/mol (eQuilibrator)
6. NADH + O2 + H+ + 2,6-Dihydroxypyridine => H2O + NAD + 2,3,6-Trihydroxypyridine
  2,6-dihydroxypyridine,NADH:oxygen oxidoreductase (3-hydroxylating), rxn02881; EC 1.14.13.10
7. 2 2,3,6-Trihydroxypyridine => 5 H+ + Blue pigment
  RXN-13068.c, rxn23356
8. H2O + (R)-Nicotine + Acceptor <=> (R)-6-Hydroxynicotine + Donor-H2
  Nicotine dehydrogenase, rxn20669; EC 1.5.99.4
9. O2 + (R)-6-Hydroxynicotine <=> H2O2 + H+ + 6-hydroxy-N-methylmyosmine
  unnamed reaction, rxn45301
10. H+ + 3,3'-bipyridine-2,2',5,5',6,6'-hexol + 2 NAD-P-OR-NOP <=> Blue pigment + 2 NADH-P-OR-NOP
  nicotine blue oxidoreductase, rxn23357; EC 1.1.1.-
11. H+ + 2-Oxoglutaramate => H2O + 2,3,6-Trihydroxypyridine
  6,3-dihydroxy-2-pyridinone hydrolase, rxn23360
12. 2 2,3,6-Trihydroxypyridine + 2 Acceptor <=> Blue pigment + 2 Donor-H2
  unnamed reaction, rxn48135
13. 2 NADP + H+ + 3,3'-bipyridine-2,2',5,5',6,6'-hexol <=> 2 NADPH + Blue pigment
  nicotine blue oxidoreductase, rxn37176; EC 1.1.1.-
14. 2 NAD + H+ + 3,3'-bipyridine-2,2',5,5',6,6'-hexol <=> 2 NADH + Blue pigment
  nicotine blue oxidoreductase, rxn37177; EC 1.1.1.-
15. 3,3'-bipyridine-2,2',5,5',6,6'-hexol + NAD-P-OR-NOP <=> Blue pigment + NADH-P-OR-NOP
  unnamed reaction, rxn46574; EC 1.1.1.328
16. H2O + NADP + 4-Oxobutanoate => NADPH + Succinate + 2 H+
  Succinate-semialdehyde:NADP+ oxidoreductase, rxn00509; EC 1.2.1.16, 1.2.1.79; dG'0 -8.0 +/- 0.7 kcal/mol (eQuilibrator)
17. 2-Oxoglutarate + GABA <=> L-Glutamate + 4-Oxobutanoate
  4-aminobutanoate:2-oxoglutarate aminotransferase, rxn01204; EC 2.6.1.19; dG'0 1.6 +/- 0.6 kcal/mol (openTECR)
18. H2O + 4-Methylaminobutyrate => 2 H+ + Methanamine + 4-Oxobutanoate
  4-methylaminobutanoate hydrolase, rxn23354; EC 3.5.1.-
19. H2O + O2 + 4-Methylaminobutyrate => H2O2 + Formaldehyde + GABA
  4-methylaminobutyrate oxidase (demethylating), rxn23355; EC 1.5.3.-, 1.5.3.19
20. H2O + O2 + 4-Methylaminobutyrate => H2O2 + Methanamine + 4-Oxobutanoate
  4-methylaminobutanoate methylamidohydrolase, rxn40005; EC 1.5.3.21

Classes: Nicotine Degradation; Degradation/Utilization/Assimilation-Other; Degradation/Utilization/Assimilation

Contains: 4-aminobutanoate degradation II